Reaction: NADP+ + 6-Phospho-D-gluconate <-> H+ + NADPH + CO2 + D-Ribulose 5-phosphate (SABIO-RK) (part 1 of 2)

Arthrospira platensis: phosphogluconate dehydrogenase (decarboxylating) (EC 1.1.1.44).
  - NADP+ + 6-Phospho-D-gluconate => H+ + D-Ribulose 5-phosphate + CO2 + NADPH; rate law Michaelis-Menten; recombinant; pH 7.8, 43 °C; concentration(unknown compound) 2.4e-08 M, kcat/Km(6-Phospho-D-gluconate) 8.57e+05 ± 3.2e+04 M^-1 s^-1, concentration(NADP+) 0.002 M, kcat 16.6 ± 1.7 s^-1, Km(6-Phospho-D-gluconate) 1.9e-05 ± 2e-06 M
  - 6-Phospho-D-gluconate + NADP+ => D-Ribulose 5-phosphate + NADPH + H+ + CO2; rate law Competitive product inhibition; recombinant; pH 7.8, 43 °C; concentration(NADPH) 0.0002 M, concentration(unknown compound) 2.4e-08 M, Km(6-Phospho-D-gluconate) 7.1e-05 ± 1e-05 M, concentration(NADP+) 0.002 M, kcat 14.7 ± 0.3 s^-1, kcat/Km(6-Phospho-D-gluconate) 2.12e+05 ± 2.5e+04 M^-1 s^-1
Corynebacterium glutamicum: phosphogluconate dehydrogenase (decarboxylating) (EC 1.1.1.44).
  - NADP+ + 6-Phospho-D-gluconate => CO2 + D-Ribulose 5-phosphate + H+ + NADPH; rate law Competitive inhibition; pH 7.5, 30 °C; concentration(6-Phospho-D-gluconate) 1.5e-05 to 0.001 M, concentration(NADP+) 7.5e-06 to 0.0001 M, Ki(6-Phospho-D-gluconate) 0.000346 ± 5e-05 M, Ki(NADP+) 3e-05 ± 5e-06 M
  - NADP+ + 6-Phospho-D-gluconate => CO2 + D-Ribulose 5-phosphate + NADPH + H+; rate law Competitive inhibition; pH 7.5, 30 °C; concentration(6-Phospho-D-gluconate) 0.00015 M, concentration(NADP+) 7.5e-06 to 0.0001 M, Ki(NADP+) 0.001166 ± 0.000153 M, Ki(D-Erythrose 4-phosphate) 0.00098 ± 0.00013 M
  - NADP+ + 6-Phospho-D-gluconate => D-Ribulose 5-phosphate + H+ + CO2 + NADPH; rate law Uncompetitive inhibition; pH 7.5, 30 °C; concentration(NADP+) 3e-05 M, concentration(6-Phospho-D-gluconate) 1.5e-05 to 0.001 M, Ki(6-Phospho-D-gluconate) 0.000103 ± 2.7e-05 M
  - NADP+ + 6-Phospho-D-gluconate => D-Ribulose 5-phosphate + H+ + NADPH + CO2; rate law Uncompetitive inhibition; pH 7.5, 30 °C; concentration(6-Phospho-D-gluconate) 2.5e-05 M, Ki(AMP) 0.017 ± 0.0015 M, concentration(NADP+) 7.5e-06 to 0.0001 M, Ki(ADP) 0.0118 ± 0.001 M, Ki(ATP) 0.0072 ± 0.0013 M
Corynebacterium glutamicum: phosphogluconate dehydrogenase (decarboxylating) (EC 1.1.1.44), A4QE39, Cgl1452 (Q8NQI2). Source: Kinetic Properties of the glucose-6-phosphate and 6-phosphogluconate dehydrogenases from Corynebacterium glutamicum and their application for predicting pentose phosphate pathway flux in vivo (PMID 10848959).
  - NADP+ + 6-Phospho-D-gluconate => H+ + D-Ribulose 5-phosphate + CO2 + NADPH; inhibited by ADP, ATP, AMP; rate law Competitive inhibition; pH 7.5, 30 °C; concentration(NADP+) 7.5e-06 to 0.0001 M, concentration(6-Phospho-D-gluconate) 2.5e-05 M, Ki(AMP) 0.0052 ± 0.0005 M, Ki(ADP) 0.0052 ± 0.0006 M, Ki(ATP) 0.0013 ± 0.0002 M
  - NADP+ + 6-Phospho-D-gluconate => NADPH + CO2 + H+ + D-Ribulose 5-phosphate; inhibited by D-Glyceraldehyde 3-phosphate, D-Fructose 1,6-bisphosphate; rate law Uncompetitive inhibition; pH 7.5, 30 °C; Ki(D-Fructose 1,6-bisphosphate) 0.0139 ± 0.0022 M, concentration(NADP+) 7.5e-06 to 0.0001 M, Ki(D-Glyceraldehyde 3-phosphate) 0.034 ± 0.016 M, concentration(6-Phospho-D-gluconate) 0.00025 M
Corynebacterium glutamicum: phosphogluconate dehydrogenase (decarboxylating) (EC 1.1.1.44), Cgl1452 (Q8NQI2). Source: Enhancement of riboflavin production with Bacillus subtilis by expression and site-directed mutagenesis of zwf and gnd gene from Corynebacterium glutamicum (PMID 21194928).
  - 6-Phospho-D-gluconate + NADP+ => NADPH + H+ + D-Ribulose 5-phosphate + CO2; rate law Sequential ordered Bi Ter; recombinant; pH 7.5, 30 °C; Km(NADP+) 8.431e-05 ± 1.21e-06 M, Km(6-Phospho-D-gluconate) 0.0003695 ± 3.78e-06 M, concentration(NADP+) 0 to 0.002 M, concentration(6-Phospho-D-gluconate) 0 to 0.004 M
  - NADP+ + 6-Phospho-D-gluconate => CO2 + NADPH + H+ + D-Ribulose 5-phosphate
  - 6-Phospho-D-gluconate + NADP+ => NADPH + H+ + D-Ribulose 5-phosphate + CO2
Corynebacterium glutamicum: phosphogluconate dehydrogenase (decarboxylating) (EC 1.1.1.44), Cgl1452 (Q8NQI2), A4QE39. Source: Kinetic Properties of the glucose-6-phosphate and 6-phosphogluconate dehydrogenases from Corynebacterium glutamicum and their application for predicting pentose phosphate pathway flux in vivo (PMID 10848959).
  - 6-Phospho-D-gluconate + NADP+ => NADPH + CO2 + H+ + D-Ribulose 5-phosphate; rate law Sequential ordered Bi Ter; pH 7.5, 30 °C; Ki(NADP+) 3.4e-05 ± 1.3e-05 M, Km(NADP+) 1.7e-05 ± 3e-06 M, concentration(6-Phospho-D-gluconate) 1.5e-05 to 0.001 M, Ki(6-Phospho-D-gluconate) 6.2e-05 ± 2.5e-05 M, concentration(NADP+) 7.5e-06 to 0.0001 M, Km(6-Phospho-D-gluconate) 3.4e-05 ± 1.3e-05 M
  - 6-Phospho-D-gluconate + NADP+ => CO2 + NADPH + H+ + D-Ribulose 5-phosphate; inhibited by D-Glyceraldehyde 3-phosphate, D-Fructose 1,6-bisphosphate; rate law Competitive inhibition; pH 7.5, 30 °C; Ki(D-Glyceraldehyde 3-phosphate) 0.001 ± 0.00017 M, Ki(6-Phospho-D-gluconate) 0.000108 ± 1.2e-05 M, Ki(D-Fructose 1,6-bisphosphate) 0.0038 ± 0.0002 M, concentration(6-Phospho-D-gluconate) 1.5e-05 to 0.001 M, concentration(NADP+) 3e-05 M
  - 6-Phospho-D-gluconate + NADP+ => D-Ribulose 5-phosphate + H+ + NADPH + CO2; inhibited by D-Fructose 1,6-bisphosphate, D-Glyceraldehyde 3-phosphate; rate law Competitive inhibition; pH 7.5, 30 °C; concentration(NADP+) 7.5e-06 to 0.0001 M, Ki(D-Glyceraldehyde 3-phosphate) 0.008 ± 0.0026 M, concentration(6-Phospho-D-gluconate) 0.00025 M, Ki(D-Fructose 1,6-bisphosphate) 0.0135 ± 0.0045 M
  - 6-Phospho-D-gluconate + NADP+ => D-Ribulose 5-phosphate + NADPH + CO2 + H+; rate law Uncompetitive inhibition; pH 7.5, 30 °C; Ki(NADP+) 0.000731 ± 0.000102 M, concentration(NADP+) 7.5e-06 to 0.0001 M, concentration(6-Phospho-D-gluconate) 0.00015 M
  - 6-Phospho-D-gluconate + NADP+ => CO2 + D-Ribulose 5-phosphate + H+ + NADPH; inhibited by ATP, ADP, AMP; rate law Competitive inhibition; pH 7.5, 30 °C; concentration(6-Phospho-D-gluconate) 1.5e-05 to 0.001 M, concentration(NADP+) 2.5e-05 M, Ki(ATP) 0.0011 ± 0.0002 M, Ki(ADP) 0.0045 ± 0.0005 M, Ki(AMP) 0.0051 ± 0.0006 M
Dicentrarchus labrax: phosphogluconate dehydrogenase (decarboxylating) (EC 1.1.1.44). Source: Purification and properties of the enzyme 6-phosphogluconate dehydrogenase from Dicentrarchus labrax L. liver (PMID 3943305).
  - 6-Phospho-D-gluconate + NADP+ => H+ + D-Ribulose 5-phosphate + CO2 + NADPH; tissue liver; rate law Michaelis-Menten; recombinant; pH 7.5, 30 °C; concentration(6-Phospho-D-gluconate) 0 to 0.0005 M, Km(6-Phospho-D-gluconate) 5e-05 M, Vmax 0.0005792 katal g^-1, concentration(NADP+) 0.00025 M, concentration(unknown compound) 0.002 to 0.01 mg/ml
  - 6-Phospho-D-gluconate + NADP+ => CO2 + D-Ribulose 5-phosphate + NADPH + H+; tissue liver; rate law Michaelis-Menten; recombinant; pH 7.5, 30 °C; concentration(unknown compound) 0.002 to 0.01 mg/ml, Vmax 0.0005792 katal g^-1, concentration(6-Phospho-D-gluconate) 0.0005 M, concentration(NADP+) 0 to 0.00025 M, Km(NADP+) 2e-06 M
  - NADP+ + 6-Phospho-D-gluconate => CO2 + D-Ribulose 5-phosphate + H+ + NADPH; tissue liver; rate law Competitive product inhibition; recombinant; pH 7.5, 30 °C; concentration(NADP+) 1e-06 to 2.5e-05 M, concentration(NADPH) 0 to 0.00012 M, Ki(NADPH) 1.6e-06 M, Km(NADP+) 2e-06 M, concentration(unknown compound) 0.002 to 0.01 mg/ml, Vmax 0.0005792 katal g^-1, concentration(6-Phospho-D-gluconate) 0.0002 M
  - NADP+ + 6-Phospho-D-gluconate => D-Ribulose 5-phosphate + CO2 + H+ + NADPH; tissue liver; rate law Noncompetitive product inhibition; recombinant; pH 7.5, 30 °C; Ki(NADPH) 4e-05 M, concentration(NADPH) 0 to 0.00012 M, Vmax 0.0005792 katal g^-1, concentration(unknown compound) 0.002 to 0.01 mg/ml, concentration(6-Phospho-D-gluconate) 2e-05 to 0.002 M, concentration(NADP+) 2.5e-05 M, Km(6-Phospho-D-gluconate) 5e-05 M
  - 6-Phospho-D-gluconate + NADP+ => H+ + CO2 + NADPH + D-Ribulose 5-phosphate; tissue liver; rate law Sequential ordered Bi Bi; recombinant; pH 7.5, 30 °C; concentration(unknown compound) 0.002 to 0.01 mg/ml, Vmax 0.0005792 katal g^-1, concentration(6-Phospho-D-gluconate) 0 to 0.002 M, concentration(NADP+) 0 to 0.00025 M, Km(NADP+) 2e-06 M, Km(6-Phospho-D-gluconate) 5e-05 M
Enterococcus faecalis: phosphogluconate dehydrogenase (decarboxylating) (EC 1.1.1.44), gnd (Q836Q9). Source: 6-Phosphogluconate dehydrogenase from Streptococcus faecalis (PMID 236442).
  - 6-Phospho-D-gluconate + NADP+ => CO2 + NADPH + H+ + D-Ribulose 5-phosphate; pH 7.4; concentration(NADP+) 0.0025 M, Km(NADP+) 1.5e-05 M
  - NADP+ + 6-Phospho-D-gluconate => D-Ribulose 5-phosphate + H+ + CO2 + NADPH; pH 7.4; Km(6-Phospho-D-gluconate) 2.4e-05 M, concentration(6-Phospho-D-gluconate) 0.002 M
  - NADP+ + 6-Phospho-D-gluconate => H+ + NADPH + CO2 + D-Ribulose 5-phosphate; inhibited by Fructose 1,6-bisphosphate; pH 7.4, 22 °C; Ki(Fructose 1,6-bisphosphate) 5.3e-05 M
Enterococcus faecalis: phosphogluconate dehydrogenase (decarboxylating) (EC 1.1.1.44), gnd (Q836Q9). Source: Purification and properties of an NADP-specific 6-phosphogluconate dehydrogenase from Streptococcus faecalis (PMID 238996).
  - 6-Phospho-D-gluconate + NADP+ => D-Ribulose 5-phosphate + H+ + CO2 + NADPH; rate law Sequential Bi Bi; pH 7.5, 22 °C; concentration(unknown compound) 0.0144 mg/ml, Km(NADP+) 1.5e-05 M, Km(6-Phospho-D-gluconate) 2.4e-05 M, concentration(6-Phospho-D-gluconate) 1.67e-05 to 0.0001 M, concentration(NADP+) 1.67e-05 to 0.0001 M
Enterococcus faecalis: phosphogluconate dehydrogenase (decarboxylating) (EC 1.1.1.44), gnd (Q836Q9). Source: Mechanism for regulating the distribution of glucose carbon between the Embden-Meyerhof and hexose-monophosphate pathways in Streptococcus faecalis (PMID 4396792).
  - NADP+ + 6-Phospho-D-gluconate => NADPH + D-Ribulose 5-phosphate + H+ + CO2; tissue stationary phase culture; activated by Fructose 1,6-bisphosphate; rate law Michaelis-Menten; pH 7.5, 22 °C; specific enz. activity 1.3e-06 katal l^-1, concentration(Fructose 1,6-bisphosphate) 0 M, Vmax 2.722e-05 katal g^-1, concentration(NADP+) 0.00025 M, Km(6-Phospho-D-gluconate) 2.6e-05 M, concentration(6-Phospho-D-gluconate) 2e-05 to 0.002 M
  - 6-Phospho-D-gluconate + NADP+ => CO2 + NADPH + D-Ribulose 5-phosphate + H+; tissue stationary phase culture; activated by Fructose 1,6-bisphosphate; rate law Michaelis-Menten; pH 7.5, 22 °C; specific enz. activity 1.3e-06 katal l^-1, concentration(Fructose 1,6-bisphosphate) 0.000125 M, concentration(6-Phospho-D-gluconate) 2e-05 to 0.002 M, concentration(NADP+) 0.00025 M, Km(6-Phospho-D-gluconate) 4.8e-05 M
  - 6-Phospho-D-gluconate + NADP+ => H+ + D-Ribulose 5-phosphate + NADPH + CO2; tissue stationary phase culture; activated by Fructose 1,6-bisphosphate; rate law Michaelis-Menten; pH 7.5, 22 °C; Km(NADP+) 5e-05 M, specific enz. activity 1.15e-06 katal l^-1, concentration(NADP+) 2e-05 to 0.00025 M, concentration(6-Phospho-D-gluconate) 0.002 M, concentration(Fructose 1,6-bisphosphate) 0.0005 M
  - 6-Phospho-D-gluconate + NADP+ => D-Ribulose 5-phosphate + H+ + NADPH + CO2; tissue stationary phase culture; activated by Fructose 1,6-bisphosphate; rate law Michaelis-Menten; pH 7.5, 22 °C; Km(6-Phospho-D-gluconate) 5.7e-05 M, concentration(Fructose 1,6-bisphosphate) 0.00025 M, specific enz. activity 1.3e-06 katal l^-1, concentration(NADP+) 0.00025 M, concentration(6-Phospho-D-gluconate) 2e-05 to 0.002 M
  - NADP+ + 6-Phospho-D-gluconate => NADPH + D-Ribulose 5-phosphate + CO2 + H+; tissue stationary phase culture; activated by Fructose 1,6-bisphosphate; rate law Michaelis-Menten; pH 7.5, 22 °C; concentration(6-Phospho-D-gluconate) 0.002 M, specific enz. activity 1.15e-06 katal l^-1, concentration(Fructose 1,6-bisphosphate) 0 M, Km(NADP+) 1.7e-05 M, Vmax 2.722e-05 katal g^-1, concentration(NADP+) 2e-05 to 0.00025 M
  - NADP+ + 6-Phospho-D-gluconate => CO2 + D-Ribulose 5-phosphate + H+ + NADPH; tissue stationary phase culture; activated by Fructose 1,6-bisphosphate; rate law Michaelis-Menten; pH 7.5, 22 °C; Km(NADP+) 4.3e-05 M, specific enz. activity 1.15e-06 katal l^-1, concentration(6-Phospho-D-gluconate) 0.002 M, concentration(Fructose 1,6-bisphosphate) 0.00025 M, concentration(NADP+) 2e-05 to 0.00025 M
Escherichia coli: phosphogluconate dehydrogenase (decarboxylating) (EC 1.1.1.44).
  - NADP+ + 6-Phospho-D-gluconate => CO2 + H+ + D-Ribulose 5-phosphate + NADPH; rate law Michaelis-Menten; recombinant; pH 8, 25 °C; specific enz. activity 0.0004058 ± 5e-06 mol s^-1 g^-1, kcat/Km(6-Phospho-D-gluconate) 1.1e+05 M^-1 s^-1, concentration(NADP+) 0.002 M, Km(6-Phospho-D-gluconate) 9.3e-05 ± 1e-06 M, concentration(6-Phospho-D-gluconate) 0 to 0.002 M
  - 6-Phospho-D-gluconate + NADP+ => NADPH + CO2 + H+ + D-Ribulose 5-phosphate; rate law Michaelis-Menten; recombinant; pH 8, 25 °C; kcat/Km(NADP+) 4.3e+05 M^-1 s^-1, Km(NADP+) 4.9e-05 ± 7e-06 M, concentration(6-Phospho-D-gluconate) 0.002 M, concentration(NADP+) 0 to 0.002 M
Geobacillus stearothermophilus: phosphogluconate dehydrogenase (decarboxylating) (EC 1.1.1.44).
  - NADP+ + 6-Phospho-D-gluconate => CO2 + NADPH + D-Ribulose 5-phosphate + H+; rate law Michaelis-Menten; pH 8, 30 °C; Km(6-Phospho-D-gluconate) 1.6e-05 M, concentration(NADP+) 0.0006 M
  - NADP+ + 6-Phospho-D-gluconate => NADPH + D-Ribulose 5-phosphate + CO2 + H+; rate law Michaelis-Menten; pH 8, 30 °C; concentration(6-Phospho-D-gluconate) 0.0006 M, Km(NADP+) 1.7e-05 M
  - 6-Phospho-D-gluconate + NADP+ => NADPH + D-Ribulose 5-phosphate + CO2 + H+; rate law Michaelis-Menten; pH 8, 43 °C; Km(6-Phospho-D-gluconate) 2e-05 M, concentration(NADP+) 0.0006 M
  - 6-Phospho-D-gluconate + NADP+ => CO2 + D-Ribulose 5-phosphate + NADPH + H+; rate law Michaelis-Menten; pH 8, 43 °C; Km(NADP+) 2.5e-05 M, concentration(6-Phospho-D-gluconate) 0.0006 M
  - 6-Phospho-D-gluconate + NADP+ => NADPH + H+ + D-Ribulose 5-phosphate + CO2; rate law Michaelis-Menten; pH 8, 45 °C; concentration(NADP+) 0.0006 M, Km(6-Phospho-D-gluconate) 2.2e-05 M
  - NADP+ + 6-Phospho-D-gluconate => CO2 + D-Ribulose 5-phosphate + NADPH + H+; rate law Michaelis-Menten; pH 8, 45 °C; Km(NADP+) 2.1e-05 M, concentration(6-Phospho-D-gluconate) 0.0006 M
  - 6-Phospho-D-gluconate + NADP+ => H+ + D-Ribulose 5-phosphate + NADPH + CO2; rate law Michaelis-Menten; pH 8, 60 °C; concentration(NADP+) 0.0006 M, Km(6-Phospho-D-gluconate) 1.4e-05 M
  - 6-Phospho-D-gluconate + NADP+ => H+ + NADPH + D-Ribulose 5-phosphate + CO2; rate law Michaelis-Menten; pH 8, 60 °C; concentration(6-Phospho-D-gluconate) 0.0006 M, Km(NADP+) 1.1e-05 M
  - 6-Phospho-D-gluconate + NADP+ => D-Ribulose 5-phosphate + NADPH + CO2 + H+; rate law Michaelis-Menten; pH 8, 65 °C; Km(6-Phospho-D-gluconate) 1.4e-05 M, concentration(NADP+) 0.0006 M
  - NADP+ + 6-Phospho-D-gluconate => D-Ribulose 5-phosphate + NADPH + CO2 + H+; rate law Michaelis-Menten; pH 8, 65 °C; concentration(6-Phospho-D-gluconate) 0.0006 M, Km(NADP+) 1.5e-05 M
Gryllus firmus: phosphogluconate dehydrogenase (decarboxylating) (EC 1.1.1.44).
  - NADP+ + 6-Phospho-D-gluconate => D-Ribulose 5-phosphate + NADPH + H+ + CO2; rate law Michaelis-Menten; pH 8, 28 °C; concentration(NADP+) 0.0001 M, kcat 22.7 ± 0.8 s^-1, Km(6-Phospho-D-gluconate) 2.33e-05 ± 2.4e-06 M, concentration(6-Phospho-D-gluconate) 1e-05 to 0.0001 M
  - NADP+ + 6-Phospho-D-gluconate => D-Ribulose 5-phosphate + NADPH + H+ + CO2; rate law Michaelis-Menten; pH 8, 28 °C; concentration(6-Phospho-D-gluconate) 1e-05 to 0.0001 M, Km(6-Phospho-D-gluconate) 1.85e-05 ± 1.1e-06 M, concentration(NADP+) 0.0001 M, kcat 21.5 ± 1.4 s^-1
  - 6-Phospho-D-gluconate + NADP+ => NADPH + D-Ribulose 5-phosphate + H+ + CO2; rate law Michaelis-Menten; pH 8, 28 °C; concentration(NADP+) 1e-06 to 5e-05 M, Km(NADP+) 7.5e-06 ± 7e-07 M, kcat 22.7 ± 0.8 s^-1, concentration(6-Phospho-D-gluconate) 0.0002 M
  - NADP+ + 6-Phospho-D-gluconate => NADPH + H+ + CO2 + D-Ribulose 5-phosphate; rate law Michaelis-Menten; pH 8, 28 °C; Km(NADP+) 4.6e-06 ± 5e-07 M, concentration(6-Phospho-D-gluconate) 0.0002 M, kcat 21.5 ± 1.4 s^-1, concentration(NADP+) 1e-06 to 5e-05 M
  - 6-Phospho-D-gluconate + NADP+ => CO2 + H+ + NADPH + D-Ribulose 5-phosphate; rate law Michaelis-Menten; pH 8, 28 °C; concentration(NADP+) 0.0004 M, concentration(6-Phospho-D-gluconate) 3e-05 to 0.0012 M, Km(6-Phospho-D-gluconate) 3.5e-05 ± 2.5e-06 M
  - 6-Phospho-D-gluconate + NADP+ => H+ + NADPH + D-Ribulose 5-phosphate + CO2; rate law Michaelis-Menten; pH 8, 28 °C; Km(6-Phospho-D-gluconate) 3.25e-05 ± 3e-06 M, concentration(NADP+) 0.0004 M, concentration(6-Phospho-D-gluconate) 3e-05 to 0.0012 M
  - NADP+ + 6-Phospho-D-gluconate => CO2 + D-Ribulose 5-phosphate + H+ + NADPH; rate law Michaelis-Menten; pH 8, 28 °C; concentration(6-Phospho-D-gluconate) 3e-05 to 0.0012 M, concentration(NADP+) 0.0004 M, Km(6-Phospho-D-gluconate) 4e-05 ± 3.5e-06 M
  - 6-Phospho-D-gluconate + NADP+ => D-Ribulose 5-phosphate + H+ + NADPH + CO2; rate law Michaelis-Menten; pH 8, 28 °C; Km(6-Phospho-D-gluconate) 2.81e-05 ± 3.5e-06 M, concentration(6-Phospho-D-gluconate) 3e-05 to 0.0012 M, concentration(NADP+) 0.0004 M
  - NADP+ + 6-Phospho-D-gluconate => CO2 + NADPH + H+ + D-Ribulose 5-phosphate; rate law Michaelis-Menten; pH 8, 28 °C; concentration(NADP+) 0.0004 M, concentration(6-Phospho-D-gluconate) 3e-05 to 0.0012 M, Km(6-Phospho-D-gluconate) 3.7e-05 ± 4e-06 M
  - 6-Phospho-D-gluconate + NADP+ => CO2 + NADPH + D-Ribulose 5-phosphate + H+; rate law Michaelis-Menten; pH 8, 28 °C; concentration(NADP+) 0.0004 M, concentration(6-Phospho-D-gluconate) 3e-05 to 0.0012 M, Km(6-Phospho-D-gluconate) 3.41e-05 ± 3.2e-06 M
  - NADP+ + 6-Phospho-D-gluconate => NADPH + H+ + CO2 + D-Ribulose 5-phosphate; rate law Michaelis-Menten; pH 8, 28 °C; Km(NADP+) 2.5e-06 ± 8e-07 M, concentration(NADP+) 3e-06 to 0.0002 M
  - 6-Phospho-D-gluconate + NADP+ => D-Ribulose 5-phosphate + CO2 + H+ + NADPH; rate law Michaelis-Menten; pH 8, 28 °C; concentration(NADP+) 3e-06 to 0.0002 M, Km(NADP+) 4e-06 ± 1.1e-06 M
  - 6-Phospho-D-gluconate + NADP+ => NADPH + CO2 + H+ + D-Ribulose 5-phosphate; rate law Michaelis-Menten; pH 8, 28 °C; Km(NADP+) 2.2e-06 ± 1.3e-06 M, concentration(NADP+) 3e-06 to 0.0002 M
  - NADP+ + 6-Phospho-D-gluconate => CO2 + NADPH + D-Ribulose 5-phosphate + H+; rate law Michaelis-Menten; pH 8, 28 °C; Km(NADP+) 1.7e-06 ± 3e-07 M, concentration(NADP+) 3e-06 to 0.0002 M
  - NADP+ + 6-Phospho-D-gluconate => NADPH + H+ + CO2 + D-Ribulose 5-phosphate; rate law Michaelis-Menten; pH 8, 28 °C; Km(NADP+) 3.5e-06 ± 1.1e-06 M, concentration(NADP+) 3e-06 to 0.0002 M
  - 6-Phospho-D-gluconate + NADP+ => H+ + D-Ribulose 5-phosphate + CO2 + NADPH; rate law Michaelis-Menten; pH 8, 28 °C; Km(NADP+) 2.6e-06 ± 1.5e-06 M, concentration(NADP+) 3e-06 to 0.0002 M
Haemophilus influenzae: phosphogluconate dehydrogenase (decarboxylating) (EC 1.1.1.44).
  - NADP+ + 6-Phospho-D-gluconate => CO2 + NADPH + D-Ribulose 5-phosphate + H+; rate law Sequential; pH 7, 23 °C; concentration(unknown compound) 0.000225 mg/ml, Vmax 0.001083 mol s^-1 g^-1, Km(NADP+) 1.6e-05 M, concentration(6-Phospho-D-gluconate) 1.5e-05 to 0.0003 M, concentration(NADP+) 1.5e-05 to 0.0001 M, Km(6-Phospho-D-gluconate) 1e-05 M
  - NADP+ + 6-Phospho-D-gluconate => CO2 + NADPH + D-Ribulose 5-phosphate + H+; rate law Competitive inhibition; pH 7, 23 °C; Ki(ADP) 0.00285 M, concentration(6-Phospho-D-gluconate) 0.001 M, concentration(NADP+) 8e-06 to 0.0001 M
  - NADP+ + 6-Phospho-D-gluconate => H+ + D-Ribulose 5-phosphate + NADPH + CO2; rate law Competitive inhibition; pH 7, 23 °C; concentration(NADP+) 8e-06 to 0.0001 M, concentration(6-Phospho-D-gluconate) 0.001 M, Ki(Adenosine 2',5'-bisphosphate) 1.8e-05 M
  - 6-Phospho-D-gluconate + NADP+ => D-Ribulose 5-phosphate + H+ + CO2 + NADPH; rate law Competitive inhibition; pH 7, 23 °C; concentration(NADP+) 8e-06 to 0.0001 M, concentration(6-Phospho-D-gluconate) 0.001 M, Ki(ADPribose) 0.00282 M
  - 6-Phospho-D-gluconate + NADP+ => CO2 + H+ + NADPH + D-Ribulose 5-phosphate; rate law Competitive inhibition; pH 7, 23 °C; Ki(ADPribose 2'-phosphate) 1.6e-05 M, concentration(6-Phospho-D-gluconate) 0.001 M, concentration(NADP+) 8e-06 to 0.0001 M
  - 6-Phospho-D-gluconate + NADP+ => H+ + NADPH + D-Ribulose 5-phosphate + CO2; rate law Competitive inhibition; pH 7, 23 °C; concentration(NADP+) 8e-06 to 0.0001 M, Ki(3-Aminopyridine adenine dinucleotide phosphate) 9.6e-05 M, concentration(6-Phospho-D-gluconate) 0.001 M
  - NADP+ + 6-Phospho-D-gluconate => NADPH + CO2 + D-Ribulose 5-phosphate + H+; rate law Competitive product inhibition; pH 7, 23 °C; concentration(NADP+) 8e-06 to 0.0001 M, concentration(6-Phospho-D-gluconate) 0.001 M, concentration(unknown compound) 0.000145 mg/ml, concentration(NADPH) 0 to 5e-05 M, Ki(NADPH) 2.3e-05 M
Haemophilus influenzae: phosphogluconate dehydrogenase (decarboxylating) (EC 1.1.1.44), gnd (P43774). Source: Kinetic studies of Haemophilus influenzae 6-phosphogluconate dehydrogenase (PMID 2783298).
  - 6-Phospho-D-gluconate + NADP+ => D-Ribulose 5-phosphate + NADPH + CO2 + H+; inhibited by Adenosine 2'-phosphate; rate law Competitive inhibition; pH 7, 23 °C; concentration(NADP+) 8e-06 to 0.0001 M, concentration(6-Phospho-D-gluconate) 0.001 M, Ki(Adenosine 2'-phosphate) 0.00268 M
Homo sapiens: phosphogluconate dehydrogenase (decarboxylating) (EC 1.1.1.44).
  - NADP+ + 6-Phospho-D-gluconate => CO2 + H+ + NADPH + D-Ribulose 5-phosphate; pH 7.5, 22 °C; kcat 21.3 ± 0.1 s^-1, kcat/Km(6-Phospho-D-gluconate) 9.3e+05 M^-1 s^-1, concentration(NADP+) 0.001 M, Km(6-Phospho-D-gluconate) 2.3e-05 ± 1e-06 M, concentration(6-Phospho-D-gluconate) 1e-05 to 0.0001 M
  - 6-Phospho-D-gluconate + NADP+ => H+ + CO2 + NADPH + D-Ribulose 5-phosphate; rate law Competitive inhibition; pH 7.5, 22 °C; concentration(NADP+) 0.001 M, concentration(6-Phospho-D-gluconate) 1e-05 to 0.0001 M, Ki(3-Keto-2-deoxy-6-phospho-D-gluconate) 1.6e-06 ± 9e-08 M
Homo sapiens: phosphogluconate dehydrogenase (decarboxylating) (EC 1.1.1.44). Source: Human brain 6-phosphogluconate dehydrogenase: purification and kinetic properties (PMID 3965621).
  - NADP+ + 6-Phospho-D-gluconate => H+ + NADPH + CO2 + D-Ribulose 5-phosphate; tissue brain; rate law Competitive inhibition; pH 8.6, 30 °C; concentration(6-Phospho-D-gluconate) 4e-05 M, concentration(NADPH) 0 to 4e-05 M, Ki(NADPH) 1.31e-06 ± 4.8e-07 M, concentration(NADP+) 2e-05 to 5.6e-05 M
  - 6-Phospho-D-gluconate + NADP+ => D-Ribulose 5-phosphate + NADPH + H+ + CO2; tissue brain; rate law Sequential; pH 8.6, 30 °C; Km(6-Phospho-D-gluconate) 3.2e-05 ± 3e-06 M, concentration(6-Phospho-D-gluconate) 2.4e-05 to 0.000143 M, Kd(6-Phospho-D-gluconate) 3.9e-05 ± 1e-06 M, concentration(NADP+) 5e-06 to 0.0001 M, Kd(NADP+) 3.6e-06 ± 9e-07 M, Km(NADP+) 3e-06 ± 4e-07 M
  - 6-Phospho-D-gluconate + NADP+ => D-Ribulose 5-phosphate + H+ + NADPH + CO2; tissue brain; rate law Sequential; pH 8.6, 30 °C; Km(6-Phospho-D-gluconate) 4.1e-05 M, concentration(6-Phospho-D-gluconate) 0.001 M, concentration(NADP+) 0.0002 M, Km(NADP+) 3.7e-06 M
  - NADP+ + 6-Phospho-D-gluconate => CO2 + D-Ribulose 5-phosphate + H+ + NADPH; tissue brain; rate law Competitive inhibition; pH 8.6, 30 °C; concentration(6-Phospho-D-gluconate) 0.0005 M, concentration(NADPH) 0 to 4e-05 M, concentration(NADP+) 2e-05 to 5.6e-05 M, Ki(NADPH) 8.13e-06 ± 8.9e-07 M
  - NADP+ + 6-Phospho-D-gluconate => NADPH + D-Ribulose 5-phosphate + H+ + CO2; tissue brain; rate law Competitive inhibition; pH 8.6, 30 °C; concentration(NADPH) 0 to 4e-05 M, concentration(NADP+) 2e-05 to 5.6e-05 M, concentration(6-Phospho-D-gluconate) 0.0001 M, Ki(NADPH) 3.2e-06 ± 3e-07 M
  - NADP+ + 6-Phospho-D-gluconate => H+ + D-Ribulose 5-phosphate + CO2 + NADPH; tissue brain; rate law Noncompetitive inhibition; pH 8.6, 30 °C; Ki(NADPH) 2.3e-05 ± 4e-06 M, Ki(NADPH) 1.1e-05 ± 2e-06 M, concentration(6-Phospho-D-gluconate) 2.5e-08 to 1.6e-07 M, concentration(NADP+) 1e-05 M, concentration(NADPH) 0 to 2e-05 M
  - 6-Phospho-D-gluconate + NADP+ => H+ + D-Ribulose 5-phosphate + NADPH + CO2; tissue brain; rate law Noncompetitive inhibition; pH 7; Ki(CO2) 0.023 ± 0.002 M, Ki(CO2) 0.005 ± 0.0007 M, concentration(6-Phospho-D-gluconate) 5e-05 M, concentration(NADP+) 5e-09 to 1e-08 M, concentration(CO2) 0 to 0.022 M
  - NADP+ + 6-Phospho-D-gluconate => NADPH + D-Ribulose 5-phosphate + CO2 + H+; tissue brain; rate law Noncompetitive inhibition; pH 7; concentration(NADP+) 5e-09 to 1e-08 M, Ki(CO2) 0.028 ± 0.004 M, Ki(CO2) 0.01 ± 0.001 M, concentration(CO2) 0 to 0.022 M, concentration(6-Phospho-D-gluconate) 0.002 M
  - 6-Phospho-D-gluconate + NADP+ => CO2 + D-Ribulose 5-phosphate + H+ + NADPH; tissue brain; rate law Noncompetitive inhibition; pH 7; concentration(6-Phospho-D-gluconate) 3e-05 to 0.00015 M, concentration(CO2) 0 to 0.022 M, Ki(CO2) 0.03 ± 0.004 M, concentration(NADP+) 1e-05 M, Ki(CO2) 0.012 ± 0.001 M
  - 6-Phospho-D-gluconate + NADP+ => D-Ribulose 5-phosphate + H+ + NADPH + CO2; tissue brain; rate law Noncompetitive inhibition; pH 7; concentration(6-Phospho-D-gluconate) 3e-05 to 0.00015 M, Ki(CO2) 0.012 ± 0.001 M, Ki(CO2) 0.019 ± 0.002 M, concentration(CO2) 0 to 0.022 M, concentration(NADP+) 0.0001 M
  - 6-Phospho-D-gluconate + NADP+ => H+ + CO2 + D-Ribulose 5-phosphate + NADPH; tissue brain; rate law Noncompetitive inhibition; pH 8.6, 30 °C; concentration(D-Ribulose 5-phosphate) 0 to 0.0004 M, concentration(NADP+) 5e-06 to 0.00018 M, concentration(6-Phospho-D-gluconate) 5e-05 M, Ki(D-Ribulose 5-phosphate) 0.000764 ± 0.000105 M, Ki(D-Ribulose 5-phosphate) 0.000123 ± 5e-05 M
  - 6-Phospho-D-gluconate + NADP+ => D-Ribulose 5-phosphate + NADPH + H+ + CO2; tissue brain; rate law Noncompetitive inhibition; pH 8.6, 30 °C; concentration(6-Phospho-D-gluconate) 2.5e-05 to 0.000175 M, Ki(D-Ribulose 5-phosphate) 0.0019 ± 0.0003 M, concentration(D-Ribulose 5-phosphate) 0 to 0.0018 M, Ki(D-Ribulose 5-phosphate) 0.00031 ± 3e-05 M, concentration(NADP+) 1e-05 M